Glutathione
Gyps fulvus, Comparative Toxicogenomics Database, MeSH D005978

Interactions in context:
- ALAD protein results in decreased abundance of Glutathione (PMID 25569843)
